Ortholog: interleukin 1 beta
KEGG ortholog K04519
Symbol: IL1B

Pathways
  Antifolate resistance (map01523)
  MAPK signaling pathway (map04010)
  Cytokine-cytokine receptor interaction (map04060)
  NF-kappa B signaling pathway (map04064)
  Necroptosis (map04217)
  Osteoclast differentiation (map04380)
  Toll-like receptor signaling pathway (map04620)
  NOD-like receptor signaling pathway (map04621)
  Cytosolic DNA-sensing pathway (map04623)
  C-type lectin receptor signaling pathway (map04625)
  Hematopoietic cell lineage (map04640)
  IL-17 signaling pathway (map04657)
  Th17 cell differentiation (map04659)
  TNF signaling pathway (map04668)
  Inflammatory mediator regulation of TRP channels (map04750)
  Non-alcoholic fatty liver disease (map04932)
  AGE-RAGE signaling pathway in diabetic complications (map04933)
  Alcoholic liver disease (map04936)
  Type I diabetes mellitus (map04940)
  Alzheimer disease (map05010)
  Prion disease (map05020)
  Pathways of neurodegeneration - multiple diseases (map05022)
  Pathogenic Escherichia coli infection (map05130)
  Shigellosis (map05131)
  Salmonella infection (map05132)
  Pertussis (map05133)
  Legionellosis (map05134)
  Yersinia infection (map05135)
  Leishmaniasis (map05140)
  Chagas disease (map05142)
  African trypanosomiasis (map05143)
  Malaria (map05144)
  Amoebiasis (map05146)
  Tuberculosis (map05152)
  Measles (map05162)
  Human cytomegalovirus infection (map05163)
  Influenza A (map05164)
  Herpes simplex virus 1 infection (map05168)
  Coronavirus disease - COVID-19 (map05171)
  Inflammatory bowel disease (map05321)
  Rheumatoid arthritis (map05323)
  Graft-versus-host disease (map05332)
  Lipid and atherosclerosis (map05417)
  Fluid shear stress and atherosclerosis (map05418)

Functional classification
  KEGG Orthology (KO) > Brite Hierarchies > Protein families: signaling and cellular processes > Cytokines and neuropeptides
  KEGG Orthology (KO) > Brite Hierarchies > Protein families: signaling and cellular processes > Glycosaminoglycan binding proteins
  Cytokines and neuropeptides > Cytokines > Interleukins
  Glycosaminoglycan binding proteins > Heparan sulfate / Heparin > Cytokines

Genes in model organisms
  Homo sapiens (human): IL1B
  Mus musculus (house mouse): Il1b
  Rattus norvegicus (rat): Il1b
  Danio rerio (zebrafish): il1b

Cross-references
  GO: 0005149

References
  Auron PE et al. Nucleotide sequence of human monocyte interleukin 1 precursor cDNA. Proc Natl Acad Sci U S A 81:7907-11 (1984) PMID:6083565
